SLC7 family
Organism: Homo sapiens
Source: scConnect, family

Members (13):
- SLC7A1, SLC7A10, SLC7A11, SLC7A13, SLC7A14, SLC7A2, SLC7A3, SLC7A4, SLC7A5, SLC7A6, SLC7A7, SLC7A8, SLC7A9